Reaction catalysed:
- N(6)-[(R)-dihydrolipoyl]-L-lysyl-[protein] + 2-methylpropanoyl-CoA = N(6)-[(R)-S(8)-2-methylpropanoyldihydrolipoyl]-L-lysyl-[protein] + CoA
Rhea reactions: N(6)-[(R)-dihydrolipoyl]-L-lysyl-[protein] + 2-methylpropanoyl-CoA = N(6)-[(R)-S(8)-2-methylpropanoyldihydrolipoyl]-L-lysyl-[protein] + CoA (RHEA:18865); N(6)-[(R)-dihydrolipoyl]-L-lysyl-[protein] + 3-methylbutanoyl-CoA = N(6)-[(R)-S(8)-3-methylbutanoyldihydrolipoyl]-L-lysyl-[protein] + CoA (RHEA:84647); (2S)-2-methylbutanoyl-CoA + N(6)-[(R)-dihydrolipoyl]-L-lysyl-[protein] = N(6)-{(R)-S(8)-[(2S)-2-methylbutanoyl]dihydrolipoyl}-L-lysyl-[protein] + CoA (RHEA:84651)
Cofactors recorded on its proteins: (R)-lipoate (9)

Swiss-Prot proteins (9 in 9 organisms):
- Arabidopsis thaliana (Mouse-ear cress): BCE2 (Q9M7Z1)
- Bacillus subtilis (strain 168): bfmBB (P37942)
- Bos taurus (Bovine): DBT (P11181)
- Caenorhabditis elegans: dbt-1 (Q23571)
- Homo sapiens (Human): DBT (P11182)
- Mus musculus (Mouse): Dbt (P53395)
- Mycobacterium tuberculosis (strain ATCC 25618 / H37Rv): bkdC (O06159)
- Pseudomonas aeruginosa (strain ATCC 15692 / DSM 22644 / CIP 104116 / JCM 14847 / LMG 12228 / 1C / PRS 101 / PAO1): bkdB (Q9I1M0)
- Pseudomonas putida (Arthrobacter siderocapsulatus): bkdB (P09062)

This is EC 2.3.1.168, dihydrolipoyllysine-residue (2-methylpropanoyl)transferase.
Other names: dihydrolipoyl transacylase
Class: Transferases (EC 2.-.-.-) > Acyltransferases (EC 2.3.-.-) > Transferring groups other than amino-acyl groups (EC 2.3.1.-)
Comments:
- A multimer (24-mer) of this enzyme forms the core of the multienzyme 3-methyl-2-oxobutanoate dehydrogenase complex, and binds tightly both EC 1.2.4.4 and EC 1.8.1.4.
- The lipoyl group of this enzyme is reductively 2-methylpropanoylated by EC 1.2.4.4, and the only observed direction catalyzed by EC 2.3.1.168 is that where this 2-methylpropanoyl is passed to coenzyme A.
- In addition to the 2-methylpropanoyl group, formed when EC 1.2.4.4 acts on the oxoacid that corresponds with valine, this enzyme also transfers the 3-methylbutanoyl and S-2-methylbutanoyl groups, donated to it when EC 1.2.4.4 acts on the oxo acids corresponding with leucine and isoleucine.
